Organism: Homo sapiens
Source: scConnect, family

Members (5):
CDKL1, CDKL2, CDKL3, CDKL4, CDKL5

Category: Cyclin-dependent kinase-like (CDKL) family